Methylurea Compounds
Mus musculus, Comparative Toxicogenomics Database, MeSH D008782

Interactions in context:
- Methylurea Compounds analog inhibits the reaction [SLC14A1 protein affects the transport of Urea] (PMID 17506977)
